Menaquinone biosynthesis in Chlorobaculum tepidum (strain ATCC 49652 / DSM 12025 / NBRC 103806 / TLS) (Chlorobium tepidum)

Class: Quinol/quinone metabolism

Member: 2-succinyl-5-enolpyruvyl-6-hydroxy-3-cyclohexene-1-carboxylate synthase, gene menD (CT1839), UniProt Q8KBE8, EC 2.2.1.9
  isochorismate + 2-oxoglutarate + H(+) = 5-enolpyruvoyl-6-hydroxy-2-succinyl-cyclohex-3-ene-1-carboxylate + CO2 [RHEA:25593]
  Cofactors: Mg(2+), Mn(2+), thiamine diphosphate
  Function: Catalyzes the thiamine diphosphate-dependent decarboxylation of 2-oxoglutarate and the subsequent addition of the resulting succinic semialdehyde-thiamine pyrophosphate anion to isochorismate to yield 2-succinyl-5-enolpyruvyl-6-hydroxy-3-cyclohexene-1-carboxylate (SEPHCHC).
  Evidence for the pathway: by sequence model

Sub-pathway: menaquinol from 1,4-dihydroxy-2-naphthoate
Step 2 of 2: Demethylmenaquinone methyltransferase, gene menG (CT0462), UniProt Q8KF69, EC 2.1.1.163
  a 2-demethylmenaquinol + S-adenosyl-L-methionine = a menaquinol + S-adenosyl-L-homocysteine + H(+) [RHEA:42640]
  Function: Methyltransferase required for the conversion of demethylmenaquinol (DMKH2) to menaquinol (MKH2).
  Evidence for the pathway: by sequence model
